Complex: Bash-Bnas2/Cmtm3-Btk-Erk2 complex
Species: Mus musculus
Database: CORUM
Functions: cell surface receptor signaling pathway
Purification: coimmunoprecipitation
Reference: PMID 15087455

Subunits (4):
- Cmtm3 (CKLF-like MARVEL transmembrane domain containing 3): CKLF-like MARVEL transmembrane domain-containing protein 3 
- Mapk1 (mitogen-activated protein kinase 1): Mitogen-activated protein kinase 1
- Blnk (B cell linker): B-cell linker protein
- Btk (Bruton agammaglobulinemia tyrosine kinase): Tyrosine-protein kinase BTK
